Organism: Mus musculus

Receptors in cell-cell communication lists:
- Bmpr1a (Bone morphogenetic protein receptor type-1A): listed by Baccin 2020, Cain 2020, CellTalkDB, ConnectomeDB2025, Ding 2016, LIANA mouse consensus, NicheNet v1, OmniPath ligrecextra, Skelly 2018; inferred from the human pair; stimulation; Cytokine; secreted ligand; curators' verdict: not expressed; PMID 15621726, 16049014
- Bmpr1b (Bone morphogenetic protein receptor type-1B): listed by Baccin 2020, Cain 2020, CellTalkDB, ConnectomeDB2025, Ding 2016, LIANA mouse consensus, NicheNet v1, OmniPath ligrecextra, Skelly 2018; inferred from the human pair; stimulation; Cytokine; secreted ligand; curators' verdict: not expressed; PMID 15621726, 16049014, 31127068
- Acvrl1 (Activin receptor type-1-like): listed by Baccin 2020, Cain 2020, CellTalkDB, ConnectomeDB2025, NicheNet v1, OmniPath ligrecextra, Skelly 2018, Yuzwa 2016; inferred from the human pair; stimulation; Cytokine; secreted ligand; curators' verdict: not expressed; PMID 17068149, 22718755, 32238803, 35504921
- Bmpr2 (Bone morphogenetic protein receptor type-2): listed by Baccin 2020, Cain 2020, CellTalkDB, ConnectomeDB2025, Ding 2016, NicheNet v1, OmniPath ligrecextra, Skelly 2018; inferred from the human pair; stimulation; Cytokine; secreted ligand; curators' verdict: not expressed; PMID 16603567, 16049014, 22718755, 35643319, 15621726, 35504921
- Eng (Endoglin): listed by Baccin 2020, Cain 2020, CellTalkDB, ConnectomeDB2025, LIANA mouse consensus, OmniPath ligrecextra, Skelly 2018; inferred from the human pair; Cytokine; secreted ligand; curators' verdict: not expressed; PMID 21737454, 31540324
- Acvr1 (Activin receptor type-1): listed by Cain 2020, CellTalkDB, Ding 2016, NicheNet v1, OmniPath ligrecextra, Skelly 2018; stimulation; PMID 16603567, 31127068, 30246252, 27252362, 30246251
- Acvr2a (Activin receptor type-2A): listed by Baccin 2020, Cain 2020, ConnectomeDB2025, NicheNet v1, OmniPath ligrecextra, Skelly 2018; inferred from the human pair; stimulation; Cytokine; secreted ligand; curators' verdict: not expressed; PMID 16049014, 22718755, 35643319
- Acvr2b (Activin receptor type-2B): listed by Cain 2020, ConnectomeDB2025, Ding 2016, NicheNet v1, OmniPath ligrecextra, Skelly 2018; inferred from the human pair; stimulation; PMID 22718755, 27252362
- Acvrl1+Bmpr2: listed by CellChatDB v2, LIANA mouse consensus; [this ligand] signalling; secreted signaling; KEGG: mmu04350; PMID 26893264, 25620979
- Acvr2a+Acvrl1: listed by LIANA mouse consensus
- Acvr2b+Acvrl1: listed by LIANA mouse consensus
- Acvrl1+Acvr2a: listed by CellChatDB v2; [this ligand] signalling; secreted signaling; KEGG: mmu04350; PMID 26893264, 25620979
- Alk (ALK tyrosine kinase receptor): listed by CellTalkDB; PMID 24053899
- Ffar2 (Free fatty acid receptor 2): listed by LIANA mouse consensus
- Gpr152 (Probable G protein-coupled receptor 152): listed by LIANA mouse consensus
- Tgfbr1 (TGF-beta receptor type-1): listed by CellTalkDB; PMID 17068149

Ligand: Bmp10
Protein name: Bone morphogenetic protein 10